Curated chemical-gene interactions, Comparative Toxicogenomics Database
Organism: Danio rerio

Interactions in context:
- CYP1A protein affects the metabolism of the compound (PMID 20599672)
- CYP1B1 protein affects the metabolism of the compound (PMID 20599672)
- CYP1C1 protein affects the metabolism of the compound (PMID 20599672)
- CYP1C2 protein affects the metabolism of the compound (PMID 20599672)

Compound: 7-methoxyresorufin (MeSH C076580)
